EC 3.1.3.64: phosphatidylinositol-3-phosphatase (BRENDA) (part 2 of 2)

Variants (continued):
- E276X (another animal model for Charcot-Marie-Tooth type 4B1 is produced by introducing the E276X mutation in exon 9. Phosphatase activity is inactivated toward PtdIns3P and PtdIns(3,5)P2. Nerve morphology in these mice is similar to that observed in Mtmr2-null mice, although a huge variability in the number of myelin outfoldings between different mice is noted. In both mutants, Mtmr2-null and E276X, the dysmyelinating phenotype is less severe than that observed in human Charcot-Marie-Tooth type 4B1); Mus musculus [Bolis 2007]
- G103E (mutations in the PH-GRAM domain affect both binding to the membrane and the phosphatase activity, as demonstrated for the G103E mutation); Homo sapiens [Bolis 2007]
- Q426X (phosphatase activity is inactivated toward PtdIns3P and PtdIns(3,5)P2 in vitro); Mus musculus [Bolis 2007]
- Q482X (phosphatase activity is inactivated toward PtdIns3P and PtdIns(3,5)P2 in vitro); Mus musculus [Bolis 2007]
- R114A (MTM1 mutant, conserved residue, decreased response to the allosteric activator phosphatidylinositol 5-phosphate); Homo sapiens [Schaletzky 2003]
- R184G (MTM1 mutant with reduced activity); Homo sapiens [Schaletzky 2003]
- R220A (inactive MTM1 mutant, conserved residue); Homo sapiens [Schaletzky 2003]
- R241L (inactive MTM1 mutant); Homo sapiens [Schaletzky 2003]
- R336Q (strong decrease in enzymatic activity (33% of wild type activity), mutant displays a similar localization pattern to the wild-type construct. This mutant is found as a heterozygous missense in a patient suffering from centronuclear myopathy. The Arg336 is conserved in all JUMPY protein orthologs and in all PTP/DSP phosphatases, as it is one of the compulsory amino acids for the enzymatic activity); Homo sapiens [Tosch 2006]
- R421Q (MTM1 mutant with reduced activity); Homo sapiens [Schaletzky 2003]
- R560K (mutant does not show any activity); Legionella pneumophila [Toulabi 2013]
- R69C (a disease-causing mutation of MTM1 falling within a putative pleckstrin homology domain, decreased response to the allosteric activator phosphatidylinositol 5-phosphate due to a reduced affinity for the activator, mutant with reduced activity due to a mutation in the allosteric regulatory site); Homo sapiens [Schaletzky 2003]
- S58A (comparison with double mutant S58A/S631A shows that dephosphorylation of Ser58 is sufficient for targeting MTMR2 to endosomal structures); Homo sapiens [Franklin 2013]
- S58A (site-directed mutagenesis, a phosphorylation-mimetic mutant, which retains full catalytic activity toward PI(3)P and PI(3,5)P2 as compared to wild-type MTMR2. The majority of the MTMR2 phosphorylation-deficient S58A mutant is localized to distinct punctate structures, indicative of endosomal localization, in contrast to the wild-type enzyme. The level of ERK1/2 phosphorylation/activation is also2-3fold higher in cells expressing MTMR2S58A in comparison to control cells); Homo sapiens [Franklin 2011]
- S58A/C417S (site-directed mutagenesis, a catalytically inactive MTMR2 variant, which shows strong co-localization with markers for early endosomes including the PI(3)P marker generated from EEA1 and Rab5); Homo sapiens [Franklin 2011]
- S58A/C417S/S631A (catalytically inactive variant. Loss of catalytic activity (S58A/C417S/S631A) of dephosphorylated MTMR2 results in partial colocalization with PI(3)P endosomes. In contrast to double mutant S58A/S631A triple mutant S58A/C417S/S631A containing an additional mutated catalytic residue do not show enlarged viscles being positive for both MTMR2 and APPL1. This underlines that that the phosphatase activity of MTMR2 contributes to the observed enlargement of MTMR2/APPL1 positive vesicles); Homo sapiens [Franklin 2013]
- S58A/S631A (dephosphorylation at Ser58 and Ser631 in double mutant S58A/S631A prevents localization to PI(3)P-rich endosomes. MTMR2 localization shift upon administration of MAPK inhibitors is recapitulated in double mutant S58A/S631A. Expression of this double mutant leads to a more sustained and pronounced increase in ERK1/2 activation compared with mutant S58A. Further analysis of single mutant S58A and double mutant S58A/S631A demonstrate that it is the phosphorylation status of Ser58 that regulates general endosomal binding and that the phosphorylation status of Ser631 mediates the endosomal shuttling between Rab5 and APPL1 subtypes); Homo sapiens [Franklin 2013]
- S58E (site-directed mutagenesis, a phosphorylation-deficient mutant, which retains full catalytic activity toward PI(3)P and PI(3,5)P2 as compared to wild-type MTMR2. The mutant enzyme displays a similar localization pattern as wild-type in the cytoplasm); Homo sapiens [Franklin 2011]
- Y462C (decreased enzymatic activity (84% of wild type activity), mutant displays a similar localization pattern to the wild-type construct. This mutant is found as a non-conservative heterozygous Y462C missense in a patient suffering from centronuclear myopathy); Homo sapiens [Tosch 2006]

Subunits:
- domain structure of the myotubularin family members, overview; Homo sapiens [Vergne 2010]
- x * 86000 + x * ?, adapter subunit 3-PAP of phosphatidylinositol 3-phosphate phosphatase, forms a complex with a catalytic subunit of unknown MW, predicted from the amino acid sequence; Homo sapiens [Nandurkar 2001]
- heterodimer (1 * 65000 + 1 * 78000, type II 3-phosphatase, SDS-PAGE); Rattus norvegicus [Caldwell 1991]
- heterodimer (the 65 kDa subunit of the type I and II enzyme appear to be identical, based on co-migration in SDS-polyacrylamide gels and peptide mapping, the 78 kDa subunit of the type II enzyme may be a regulatory subunit); Rattus norvegicus [Caldwell 1991]
- homodimer (2 * 65000, type I 3-phosphatase, SDS-PAGE); Rattus norvegicus [Caldwell 1991]
- homodimer (the 65 kDa subunit of the type I and II enzyme appear to be identical, based on co-migration in SDS-polyacrylamide gels and peptide mapping); Rattus norvegicus [Caldwell 1991]
- monomer (MTM1 and MTMR6, catalytically inactive in absence of substrate, binding of substrate and of the allosteric activator phosphatidylinositol 5-phosphate triggers oligomerization and thus activates enzyme); Homo sapiens [Schaletzky 2003]
- oligomer (MTM1 and MTMR6, catalytically inactive monomer in absence of substrate, binding of substrate and of the allosteric activator phosphatidylinositol 5-phosphate triggers oligomerization and thus activates enzyme); Homo sapiens [Schaletzky 2003]

Molecular weight:
- 110000 Da (type I 3-phosphatase, gel filtration); Rattus norvegicus [Caldwell 1991]
- 115000 Da (SDS-PAGE); Homo sapiens [Zou 2009]
- 147000 Da (type II 3-phosphatase, gel filtration); Rattus norvegicus [Caldwell 1991]
- 65000 Da (1 * 65000 + 1 * 78000, type II 3-phosphatase, SDS-PAGE); Rattus norvegicus [Caldwell 1991]
- 65000 Da (2 * 65000, type I 3-phosphatase, SDS-PAGE); Rattus norvegicus [Caldwell 1991]
- 71000 Da (SDS-PAGE); Mus musculus [Mochizuki 2013]
- 78000 Da (1 * 65000 + 1 * 78000, type II 3-phosphatase, SDS-PAGE); Rattus norvegicus [Caldwell 1991]
- 86000 Da (x * 86000 + x * ?, adapter subunit 3-PAP of phosphatidylinositol 3-phosphate phosphatase, forms a complex with a catalytic subunit of unknown MW, predicted from the amino acid sequence); Homo sapiens [Nandurkar 2001]

pH optimum:
- 6.5 (MTM1 and MTMR6); Homo sapiens [Schaletzky 2003]
- 6.5 (about); Rattus norvegicus [Lips 1989]
- 6.5 (assay at); Rattus norvegicus [Caldwell 1991]
- 6.8 (assay at); Rattus norvegicus [Lips 1989]
- 7; Homo sapiens [Zou 2009]
- 7 (assay at); Homo sapiens [Franklin 2011]
- 7.4 (assay at); Homo sapiens [Nandurkar 2001, Tronchere 2004]
- 8 (assay at); Legionella pneumophila, Legionella longbeachae [Toulabi 2013]

Temperature optimum:
- 30 °C (assay at); Homo sapiens [Tronchere 2004, Franklin 2011]
- 37 °C (assay at); Rattus norvegicus, Homo sapiens, Legionella pneumophila, Legionella longbeachae [Lips 1989, Caldwell 1991, Nandurkar 2001, Schaletzky 2003, Lee 2010, Toulabi 2013]

Storage:
- -90°C, frozen in liquid N2, at least 1 month, stable; Rattus norvegicus [Caldwell 1991]

Crystal structure:
- crystal structure of SidP orthologue from Legionella longbeachae reveals that this unique PI-3-phosphatase is composed of three distinct domains: a large catalytic domain, an appendage domain that is inserted into the N-terminal portion of the catalytic domain, and a C-terminalalpha-helical domain; Legionella pneumophila [Toulabi 2013]

Cloning:
- cDNA encoding the adapter subunit 3-PAP of phosphatidylinositol 3-phosphate 3-phosphatase is cloned, sequenced and characterized, expression of 3-PAP in SF9 insect cells; Homo sapiens [Nandurkar 2001]
- cDNAs encoding MTM1 and MTMR6 are cloned and expressed in SF9 insect cells, MTM1 is also expressed in yeast; Homo sapiens [Schaletzky 2003]
- DNA and amino acid sequence analysis, phylogenetic analysis, coexpression of FLAG-tagged MTMR2 and MTMR13 in HEK-293A cells; Homo sapiens [Robinson 2005]
- expressed as an N-terminal FLAG-tagged fusion construct; Homo sapiens [Cao 2007]
- expressed in Escherichia coli as a His-tagged fusion protein; Legionella pneumophila, Legionella longbeachae [Toulabi 2013]
- expressed in Sf9 insect cells, HEK-293 TRex cells, and in HeLa cells; Homo sapiens [Zou 2009]
- expression of GST-tagged enzyme in Escherichia coli strain DH5alpha, overexpression in COS-7 cells, HEK-293 cells, L6 cells, C2C12 cells, and Jurkat with 10-15% expression level in all cases; Homo sapiens [Tronchere 2004]
- expression of wild-type myotubularin-related phosphatase in A-549 cells, overexpression of a dominant-negative inactive mutant of myotubularin-related phosphatase 3, that partially localizes to autophagosomes, and PtdIns3P and two autophagy-related PtdIns3P-binding proteins, GFPDFCP1 and GFP-WIPI-1alpha, in A-549 cells, the recombinant enzyme accumulates at sites of autophagosome formation; Homo sapiens [Taguchi-Atarashi 2010]
- overexpression in COS-7 cells; Chlorocebus aethiops [Bolis 2007]
- overexpression of wild-type MTMR2 in HeLa cells predominantly located to the cytosolic/perinuclear region, recombinant expression of FLAG-tagged and of His-tagged wild-type and mutant enzymes in Escherichia coli lysates; Homo sapiens [Franklin 2011]
- stable coexpression of human FLAG-tagged Ca2+-activated K+ channel KCa3.1 with GFP-tagged or FLAG-tagged MTMR6 in CHO cells; Homo sapiens [Srivastava 2005]

Purification:
- anti-FLAG affinity column chromatography; Homo sapiens [Zou 2009]
- partial, two enzyme forms: type I and type II 3-phosphatase; Rattus norvegicus [Caldwell 1991]
- recombinant FLAG-tagged and His-tagged wild-type and mutant enzymes from Escherichia coli lysates; Homo sapiens [Franklin 2011]
- recombinant GST-tagged enzyme from Escherichia coli strain DH5alpha by glutathione affinity chromatography; Homo sapiens [Tronchere 2004]
- recombinant MTM1 and MTMR6; Homo sapiens [Schaletzky 2003]

Application:
- medicine (Charcot-Marie-Tooth type 4B1 animal model created by Mtmr2 null mice); Mus musculus [Bolis 2007]
- medicine (MTm1 deficient mice serve as an animal model for X-linked myotubular myopathy); Mus musculus [Bolis 2007]
- medicine (impairment of hJUMPY function is implicated in some cases of autosomal centronuclear myopathy (CNM)); Homo sapiens [Tosch 2006]
- medicine (loss of either MTMR2 or MTMR13 specifically causes Charcot-Marie-Tooth type 4B1 and B2 (CMT4B1 and CMT4B2) neuropathies, respectively); Homo sapiens [Bolis 2007]

Names used:
- myotubularins are a family of phosphatidylinositol 3-phosphate phosphatases, e.g. MTM1, MTMR6, MTMR2 and MTMR3; Homo sapiens [Schaletzky 2003]
- the enzyme belongs to the myotubularin family; Mus musculus, Homo sapiens, Saccharomyces cerevisiae [Vergne 2010]
- hJUMPY; Homo sapiens [Tosch 2006]
- MTM; Homo sapiens [Choudhury 2006]
- MTM-1; Caenorhabditis elegans [Lu 2012]
- MTM-6; Caenorhabditis elegans [Bolis 2007]
- MTM-9; Caenorhabditis elegans [Bolis 2007]
- MTM1; Homo sapiens, Mus musculus, Chlorocebus aethiops [Tronchere 2004, Bolis 2007, Cao 2007]
- MTM6; Homo sapiens [Zou 2009]
- MTMR1; Mus musculus, Homo sapiens [Vergne 2010]
- MTMR13; Homo sapiens [Bolis 2007]
- MTMR14; Mus musculus, Homo sapiens [Vergne 2010]
- MTMR2; Homo sapiens, Rattus norvegicus, Mus musculus [Robinson 2005, Bolis 2007, Vergne 2010, Franklin 2011, Lee 2010, Franklin 2013]
- MTMR3; Mus musculus, Homo sapiens [Vergne 2010, Taguchi-Atarashi 2010]
- MTMR4; Mus musculus, Homo sapiens [Vergne 2010, Pham 2018]
- MTMR6; Homo sapiens, Mus musculus [Srivastava 2005, Choudhury 2006, Vergne 2010, Mochizuki 2013]
- MTMR7; Mus musculus, Homo sapiens [Vergne 2010]
- MTMR8; Mus musculus, Homo sapiens [Vergne 2010]
- myotubular myopathy 1 PI 3-phosphatase; Homo sapiens [Cao 2007]
- myotubularin; Homo sapiens, Mus musculus, Caenorhabditis elegans, Chlorocebus aethiops, Saccharomyces cerevisiae [Tronchere 2004, Choudhury 2006, Bolis 2007, Cao 2007, Vergne 2010]
- myotubularin-related 2; Homo sapiens [Robinson 2005]
- myotubularin-related phosphatase 3; Homo sapiens [Taguchi-Atarashi 2010]
- myotubularin-related protein; Homo sapiens, Rattus norvegicus, Mus musculus [Bolis 2007]
- myotubularin-related protein 4; Homo sapiens [Pham 2018]
- myotubularin-related protein 6; Homo sapiens [Zou 2009]
- phosphatase myotubularin-related protein 6; Homo sapiens [Srivastava 2005]
- phosphoinositide 3-phosphatase; Homo sapiens [Tronchere 2004, Franklin 2011, Lee 2010]
- phosphoinositide-3-phosphatase; Homo sapiens [Robinson 2005]
- PI 3-phosphatase; Homo sapiens [Taguchi-Atarashi 2010]
- PI phosphatase; Homo sapiens [Taguchi-Atarashi 2010]
- PI3P phosphatase; Mus musculus, Homo sapiens [Vergne 2010]
- PtdIns(3)P phosphatase; Homo sapiens [Tronchere 2004]
- PtdIns3P; Homo sapiens [Taguchi-Atarashi 2010]
- PtdIns3P phosphatase; Homo sapiens [Taguchi-Atarashi 2010]
- SidP; Legionella pneumophila, Legionella longbeachae [Toulabi 2013]
- Ymr1p; Saccharomyces cerevisiae [Vergne 2010]

References:
[Lips 1989] Lips, D.L.; Majerus, P.W. The discovery of a 3-phosphomonoesterase that hydrolyzes phosphatidylinositol 3-phosphate in NIH 3T3 cells (1989), J. Biol. Chem., 264, 19911-19915.
[Caldwell 1991] Caldwell, K.K.; Lips, D.L.; Bansal, V.S.; Majerus, P.W. Isolation and characterization of two 3-phosphatases that hydrolyze both phosphatidylinositol 3-phosphate and inositol 1,3-bisphosphate (1991), J. Biol. Chem., 266, 18378-18386.
[Nandurkar 2001] Nandurkar, H.H.; Caldwell, K.K.; Whisstock, J.C.; Layton, M.J.; Gaudet, E.A.; Norris, F.A.; Majerus, P.W.; Mitchell, C.A. Characterization of an adapter subunit to a phosphatidylinositol (3)P 3-phosphatase: Identification of a myotubularin-related protein lacking catalytic activity (2001), Proc. Natl. Acad. Sci. USA, 98, 9499-9504.
[Schaletzky 2003] Schaletzky, J.; Dove, S.K.; Short, B.; Lorenzo, O.; Clague, M.J.; Barr, F.A. Phosphatidylinositol-5-phosphate activation and conserved substrate specificity of the myotubularin phosphatidylinositol 3-phosphatases (2003), Curr. Biol., 13, 504-509.
[Tronchere 2004] Tronchere, H.; Laporte, J.; Pendaries, C.; Chaussade, C.; Liaubet, L.; Pirola, L.; Mandel, J.L.; Payrastre, B. Production of phosphatidylinositol 5-phosphate by the phosphoinositide 3-phosphatase myotubularin in mammalian cells (2004), J. Biol. Chem., 279, 7304-7312.
[Robinson 2005] Robinson, F.L.; Dixon, J.E. The phosphoinositide-3-phosphatase MTMR2 associates with MTMR13, a membrane-associated pseudophosphatase also mutated in type 4B Charcot-Marie-tooth disease (2005), J. Biol. Chem., 280, 31699-31707.
[Srivastava 2005] Srivastava, S.; Li, Z.; Lin, L.; Liu, G.; Ko, K.; Coetzee, W.A.; Skolnik, E.Y. The phosphatidylinositol 3-phosphate phosphatase myotubularin-related protein 6 (MTMR6) is a negative regulator of the Ca2+-activated K+ channel KCa3.1 (2005), Mol. Cell. Biol., 25, 3630-3638.
[Tosch 2006] Tosch, V.; Rohde, H.M.; Tronchere, H.; Zanoteli, E.; Monroy, N.; Kretz, C.; Dondaine, N.; Payrastre, B.; Mandel, J.L.; Laporte, J. A novel PtdIns3P and PtdIns(3,5)P2 phosphatase with an inactivating variant in centronuclear myopathy (2006), Hum. Mol. Genet., 15, 3098-3106.
[Choudhury 2006] Choudhury, P.; Srivastava, S.; Li, Z.; Ko, K.; Albaqumi, M.; Narayan, K.; Coetzee, W.A.; Lemmon, M.A.; Skolnik, E.Y. Specificity of the myotubularin family of phosphatidylinositol-3-phosphatase is determined by the PH/GRAM domain (2006), J. Biol. Chem., 281, 31762-31769.
[Bolis 2007] Bolis, A.; Zordan, P.; Coviello, S.; Bolino, A. Myotubularin-related (MTMR) phospholipid phosphatase proteins in the peripheral nervous system (2007), Mol. Neurobiol., 35, 308-316.
[Cao 2007] Cao, C.; Laporte, J.; Backer, J.M.; Wandinger-Ness, A.; Stein, M.P. Myotubularin lipid phosphatase binds the hVPS15/hVPS34 lipid kinase complex on endosomes (2007), Traffic, 8, 1052-1067.
[Zou 2009] Zou, J.; Chang, S.C.; Marjanovic, J.; Majerus, P.W. MTMR9 increases MTMR6 enzyme activity, stability, and role in apoptosis (2009), J. Biol. Chem., 284, 2064-2071.
[Vergne 2010] Vergne, I.; Deretic, V. The role of PI3P phosphatases in the regulation of autophagy (2010), FEBS Lett., 584, 1313-1318.
[Franklin 2011] Franklin, N.E.; Taylor, G.S.; Vacratsis, P.O. Endosomal targeting of the phosphoinositide 3-phosphatase MTMR2 is regulated by an N-terminal phosphorylation site (2011), J. Biol. Chem., 286, 15841-15853.
[Lee 2010] Lee, H.W.; Kim, Y.; Han, K.; Kim, H.; Kim, E. The phosphoinositide 3-phosphatase MTMR2 interacts with PSD-95 and maintains excitatory synapses by modulating endosomal traffic (2010), J. Neurosci., 30, 5508-5518.
[Taguchi-Atarashi 2010] Taguchi-Atarashi, N.; Hamasaki, M.; Matsunaga, K.; Omori, H.; Ktistakis, N.; Yoshimori, T.; Noda, T. Modulation of local Ptdins3P levels by the PI phosphatase MTMR3 regulates constitutive autophagy (2010), Traffic, 11, 468-478.
[Mochizuki 2013] Mochizuki, Y.; Ohashi, R.; Kawamura, T.; Iwanari, H.; Kodama, T.; Naito, M.; Hamakubo, T. Phosphatidylinositol 3-phosphatase myotubularin-related protein 6 (MTMR6) is regulated by small GTPase Rab1B in the early secretory and autophagic pathways (2013), J. Biol. Chem., 288, 1009-1021.
[Toulabi 2013] Toulabi, L.; Wu, X.; Cheng, Y.; Mao, Y. Identification and structural characterization of a Legionella phosphoinositide phosphatase (2013), J. Biol. Chem., 288, 24518-24527.
[Franklin 2013] Franklin, N.E.; Bonham, C.A.; Xhabija, B.; Vacratsis, P.O. Differential phosphorylation of the phosphoinositide 3-phosphatase MTMR2 regulates its association with early endosomal subtypes (2013), J. Cell Sci., 126, 1333-1344.
[Lu 2012] Lu, N.; Shen, Q.; Mahoney, T.R.; Neukomm, L.J.; Wang, Y.; Zhou, Z. Two PI 3-kinases and one PI 3-phosphatase together establish the cyclic waves of phagosomal PtdIns(3)P critical for the degradation of apoptotic cells (2012), PLoS Biol., 10, e1001245.
[Pham 2018] Pham, H.Q.; Yoshioka, K.; Mohri, H.; Nakata, H.; Aki, S.; Ishimaru, K.; Takuwa, N.; Takuwa, Y. MTMR4, a phosphoinositide-specific 3-phosphatase, regulates TFEB activity and the endocytic and autophagic pathways (2018), Genes Cells, 23, 670-687 .